MNXR184080: reaction in the MetaNetX namespace

Reaction: O-[S-(3Z-docosenoylpantetheine)-4'-phosphoryl]-L-serine residue (MNXM11089) + Malonyl-acyl-carrierprotein- (MNXM731940) = O-[S-3-oxo-(5Z-tetracosenoylpantetheine)-4'-phosphoryl]-L-serine residue (MNXM11091) + CO2 (MNXM13) + ACP (MNXM740696)
Not balanced or not checked.
Compounds:
- O-[S-(3Z-docosenoylpantetheine)-4'-phosphoryl]-L-serine residue (MNXM11089; chebi:87852), C36H65N3O9PS*2, charge -1, SMILES [*]N[C@@H](COP(=O)([O-])OCC(C)(C)[C@@H](O)C(=O)NCCC(=O)NCCSC(=O)C/C=C\CCCCCCCCCCCCCCCCCC)C([*])=O
- Malonyl-acyl-carrierprotein- (MNXM731940; seedM:cpd11492)
- O-[S-3-oxo-(5Z-tetracosenoylpantetheine)-4'-phosphoryl]-L-serine residue (MNXM11091; chebi:87853), C38H67N3O10PS*2, charge -1, SMILES [*]N[C@@H](COP(=O)([O-])OCC(C)(C)[C@@H](O)C(=O)NCCC(=O)NCCSC(=O)CC(=O)C/C=C\CCCCCCCCCCCCCCCCCC)C([*])=O
- CO2 (MNXM13; chebi:16526), CO2, charge 0, SMILES O=C=O
- ACP (MNXM740696; seedM:cpd11493)
EC numbers: 2.3.1.cu

The same reaction in each source database:
- ModelSEED rxn41485: Malonyl-acyl-carrierprotein- + a cis-docos-3-enoyl-[acp] = CO2 + ACP + a cis-delta5-3-oxo-C24:1-[acp]
